PTF1A (pancreas associated transcription factor 1a)
Homo sapiens, CollecTRI

Content: signed transcription factor to target gene interactions collected from curated and text-mined resources

Activated targets (2):
- SST (somatostatin): GEREDB; PMID 16896938
- CPA1 (carboxypeptidase A1): GEREDB; PMID 16896938

Repressed targets (1):
- ATOH7 (atonal bHLH transcription factor 7): ExTRI, NTNU curated; PMID 21839069

Targets with no sign in the literature, counted as activated by default (15):
- GAST (gastrin): ExTRI; PMID 20830706
- MIB1 (MIB E3 ubiquitin protein ligase 1): ExTRI; PMID 22529374
- KAT2B (lysine acetyltransferase 2B): ExTRI; PMID 23339455
- PDYN (prodynorphin): GEREDB; PMID 18721803
- PNOC (prepronociceptin): GEREDB; PMID 18721803
- PDX1 (pancreatic and duodenal homeobox 1): ExTRI; PMID 17403901, 17803961
- PENK (proenkephalin): GEREDB; PMID 18721803
- TLX1 (T cell leukemia homeobox 1): ExTRI; PMID 23639443
- GAL (galanin and GMAP prepropeptide): GEREDB; PMID 18721803
- CEL (carboxyl ester lipase): TRRUST; PMID 11023822
- TLX3 (T cell leukemia homeobox 3): ExTRI; PMID 23639443
- PRDM13 (PR/SET domain 13): ExTRI; PMID 23639443
- PPDPF (pancreatic progenitor cell differentiation and proliferation factor): ExTRI; PMID 19067490
- NPY (neuropeptide Y): GEREDB; PMID 18721803
- PTF1A (pancreas associated transcription factor 1a): ExTRI; PMID 19741120, 23339455
